Proposed model for miR319c function in response to cold in melon
Alternative processing of its precursor is related to miR319 decreasing in melon plants exposed to cold. Antonio Bustamante, et al. Sci Rep. 2018;8:15538. PMC6195573, F7

Proposed model for miR319c function in response to cold in melon. Low temperature induced a decrease of miR319c that promoted a TCP2-mediated increase in HY5 that transcriptionally modulated the accumulation of key components in the anthocyanin biosynthesis pathway (CHS and CHI), which is involved in cold response.

Text mining of the figure suggests these Homo sapiens genes: CCR1
